L-isoleucine biosynthesis in Escherichia coli O127:H6 (strain E2348/69 / EPEC)

Class: Amino-acid biosynthesis

Sub-pathway: L-isoleucine from 2-oxobutanoate
Step 2 of 4: Ketol-acid reductoisomerase (NADP(+)), gene ilvC (E2348C_4076), UniProt B7UMN1, EC 1.1.1.86
  (2R)-2,3-dihydroxy-3-methylbutanoate + NADP(+) = (2S)-2-acetolactate + NADPH + H(+) [RHEA:22068]
  (2R,3R)-2,3-dihydroxy-3-methylpentanoate + NADP(+) = (S)-2-ethyl-2-hydroxy-3-oxobutanoate + NADPH + H(+) [RHEA:13493]
  Cofactors: Mg(2+)
  Evidence for the pathway: by sequence model
Step 3 of 4: Dihydroxy-acid dehydratase, gene ilvD (E2348C_4073), UniProt B7UMM8, EC 4.2.1.9
  (2R)-2,3-dihydroxy-3-methylbutanoate => 3-methyl-2-oxobutanoate + H2O [RHEA:24809]
  (2R,3R)-2,3-dihydroxy-3-methylpentanoate => (S)-3-methyl-2-oxopentanoate + H2O [RHEA:27694]
  Cofactors: [2Fe-2S] cluster, Mg(2+)
  Evidence for the pathway: by sequence model
